One subsystem of Curated model of A. baumannii ATCC 19606 (BioModels MODEL2406250008), a genome-scale metabolic model of Acinetobacter baumannii ATCC 19606 = CIP 70.34 = JCM 6841: 3 reactions and 2 genes.

- L-Aspartate + Oxygen + H2O -> Oxaloacetate + Ammonia + Hydrogen peroxide in the cytoplasm. L-Aspartic acid:oxygen oxidoreductase (deaminating) (EC 1.4.3.2, 1.4.3.16), encoded by PROKKA_02043.
- L-Aspartate -> Fumarate + Ammonia in the cytoplasm. L-Aspartate ammonia-lyase (fumarate-forming) (EC 4.3.1.1), encoded by PROKKA_02952.
- External Citrate [extracellular] -> Citrate [cytoplasm]. Citrate permease (EC 6.3.1.17), no gene assigned.

Subsystem: Alanine, aspartate and glutamate metabolism; rn01100 Metabolic pathways